MNXR198979: fatty acid:oxygen 2-oxidoreductase [(2R)-2-hydroperoxyfatty acid-forming]

Reaction: (2R)-2-Hydroperoxyfatty acid = O2 + Fatty acid
Not balanced or not checked.
EC numbers: 1.13.11.92 (fatty acid alpha-dioxygenase)

The same reaction in each source database:
- KEGG R12771 (fatty acid:oxygen 2-oxidoreductase [(2R)-2-hydroperoxyfatty acid-forming]): Fatty acid + Oxygen <=> (2R)-2-Hydroperoxyfatty acid
